Organism: Arabidopsis thaliana
Source: AGRIS AtRegNet

Targets (1):
- IRX6 (AT5G15630), COBRA-like extracellular glycosyl-phosphatidyl inositol-anchored protein family: direct, Taylor-Teeples et al. 2014, PMID 25533953

Regulon: ERF5 regulon
Regulator gene: AT5G47230, ethylene responsive element binding factor 5
